RHEA:29119: a ubiquinol + nitrate = a ubiquinone + nitrite + H2O

Participants:
- a ubiquinol: POLYMER:9566; formula C9H12O4(C5H8)n, charge (0)(0)n; polymer of CHEBI:17976
- nitrate: CHEBI:17632; formula NO3, charge -1; SMILES O=[N+]([O-])[O-]
- a ubiquinone: POLYMER:9565; formula C9H10O4(C5H8)n, charge (0)(0)n; polymer of CHEBI:16389
- nitrite: CHEBI:16301; formula NO2, charge -1; SMILES O=N[O-]
- H2O [water]: CHEBI:15377; formula H2O, charge 0; SMILES O
Status: approved, chemically balanced.
Gene Ontology function: GO:0160182 nitrate reductase (quinone) activity
Cross-references: EcoCyc RXN0-6369; MetaCyc RXN0-6369; KEGG R02165
Specific form of: nitrate + a quinol = a quinone + nitrite + H2O (RHEA:56144)
General form of 1 reaction(s):
- ubiquinol-8(in) + nitrate(out) = ubiquinone-8(in) + nitrite(out) + H2O(out) (RHEA:29123)

Literature: PMID:14674886
